EC 1.1.99.18: cellobiose dehydrogenase (acceptor) (BRENDA) (part 2 of 11)
Reaction: cellobiose + acceptor = cellobiono-1,5-lactone + reduced acceptor
KM in Phanerodontia chrysosporium: 0.056 mM for ubiquinone (mutant F166Y, cellobiose oxidation with electron acceptors) [Igarashi 2005]; 0.0579 mM for ubiquinone (wild type, cellobiose oxidation with electron acceptors) [Igarashi 2005]; 0.293 mM for ubiquinone (mutant F166Y, ubiquinone reduction) [Igarashi 2005]; 0.326 mM for ubiquinone (wild type, ubiquinone reduction) [Igarashi 2005]; 1.1 mM for lactose [Tasca 2008b]; 0.06 mM for cellobiose (purified wild type enzyme, pH and temperature not specified in the publication) [Desriani 2010a]; 1.16 mM for lactose (purified wild type enzyme, pH and temperature not specified in the publication) [Desriani 2010a]; 0.008 mM for cellobiose (at pH 4.5 and 25°C) [Wang 2016]; 0.21 mM for cellobiose (at pH 4.5 and 30°C) [Choi 2016]; 0.34 mM for lactose (at pH 4.5 and 30°C) [Choi 2016]; 1.47 mM for D-glucose (at pH 4.5 and 30°C) [Choi 2016]; 0.0012 mM for ferricytochrome c (pH 4.5, 22°C) [Bao 1993b]; 0.025 mM for cellobiose (pH 4.5, 22°C) [Bao 1993b]; 0.055 mM for cellopentaose (pH 4.5, 22°C) [Bao 1993b]; 0.061 mM for cellotetraose (pH 4.5, 22°C) [Bao 1993b]; 0.062 mM for cellotriose (pH 4.5, 22°C) [Bao 1993b]; 0.63 mM for lactose (pH 4.5, 22°C) [Bao 1993b]; 0.00036 mM for cytochrome c (pH 4.0, 30°C) [Wohlschlager 2021]; 0.00431 mM for 2,6-dichlorophenolindophenol (pH 4.5, 30°C) [Wohlschlager 2021]; 0.08 mM for cellobiose (pH 4.5, 30°C, acceptor: 2,6-dichlorophenolindophenol) [Wohlschlager 2021]; 1.42 mM for lactose (pH 4.5, 30°C, acceptor: 2,6-dichlorophenolindophenol) [Wohlschlager 2021]; 2109 mM for D-glucose (pH 4.5, 30°C, acceptor: 2,6-dichlorophenolindophenol) [Wohlschlager 2021]; 0.0125 mM for cellobiose (25°C, pH 4.5, mutant enzyme M685Y) [Balaz 2020]; 0.038 mM for cellobiose (25°C, pH 4.5, wild-type enzyme) [Balaz 2020]; 0.103 mM for cellobiose (25°C, pH 4.5, mutant enzyme M65F) [Balaz 2020]; 0.162 mM for cellobiose (25°C, pH 4.5, mutant enzyme M738S) [Balaz 2020]; 0.77 mM for lactose (25°C, pH 4.5, wild-type enzyme) [Balaz 2020]; 1.43 mM for lactose (25°C, pH 4.5, mutant enzyme M65F) [Balaz 2020]; 1.44 mM for lactose (25°C, pH 4.5, mutant enzyme M685Y) [Balaz 2020]; 1.53 mM for lactose (25°C, pH 4.5, mutant enzyme M738S) [Balaz 2020]
kcat in Phanerodontia chrysosporium: 14 s-1 for Mn(III)-malonate [Bao 1993a]; 20.5 s-1 for cytochrome c [Bao 1993a]; 20.7 s-1 for cellotetraose [Bao 1993a]; 21.5 s-1 for cellopentaose [Bao 1993a]; 22 s-1 for ferricyanide [Bao 1993a]; 24 s-1 for cellobiose [Bao 1993a]; 24 s-1 for cellotriose [Bao 1993a]; 27 s-1 for 3,5-di-tert-butyl-1,2-benzoquinone [Bao 1993a]; 28.8 s-1 for lactose [Bao 1993a]; 33 s-1 for 2,6-dichlorophenol-indophenol [Bao 1993a]; 16 s-1 for cytochrome c [Cameron 2000a]; 74 s-1 for FAD (reduction rate increases with increasing concententrations of the electron acceptors methyl-1,4-benzoquinone or Fe3+) [Cameron 2000a]; 5.5 s-1 for ferricyanide [Henriksson 1993]; 13 s-1 for cytochrome c [Henriksson 1993]; 17 s-1 for triiodide ion [Henriksson 1993]; 17 s-1 for 3,5 di-tert-butyl-o-benzoquinone [Henriksson 1993]; 0.4 s-1 for cellulose (ferricyanide as electron acceptor) [Eriksson 1993]; 3.6 s-1 for cellobiose (ferricyanide as electron acceptor) [Eriksson 1993]; 0.002 s-1 for cellobiose (pH 4.5, 23°C, mutant enzyme H689V) [Rotsaert 2003a]; 0.003 s-1 for cellobiose (pH 4.5, 23°C, mutant enzyme H689A) [Rotsaert 2003a]; 0.003 s-1 for lactose (pH 4.5, 23°C, mutant enzyme H689Q or mutant H689A) [Rotsaert 2003a]; 0.004 s-1 for cellobiose (pH 4.5, 23°C, mutant enzyme H689N or mutant H689Q) [Rotsaert 2003a]; 0.004 s-1 for cellobiose (pH 4.5, 23°C, mutant enzyme N732D) [Rotsaert 2003a]; 0.005 s-1 for lactose (pH 4.5, 23°C, mutant enzyme N732D) [Rotsaert 2003a]; 0.009 s-1 for cellobiose (pH 4.5, 23°C, mutant enzyme H689E) [Rotsaert 2003a]; 0.21 s-1 for cellobiose (pH 4.5, 23°C, mutant enzyme N732E) [Rotsaert 2003a]; 0.3 s-1 for lactose (pH 4.5, 23°C, mutant enzyme N732E) [Rotsaert 2003a]; 0.4 s-1 for cellobiose (pH 4.5, 23°C, mutant enzyme N732A) [Rotsaert 2003a]; 0.7 s-1 for lactose (pH 4.5, 23°C, mutant enzyme N732A) [Rotsaert 2003a]; 1 s-1 for cellobiose (pH 4.5, 23°C, mutant enzyme N732Q) [Rotsaert 2003a]; 1.2 s-1 for lactose (pH 4.5, 23°C, mutant enzyme N732Q) [Rotsaert 2003a]; 1.7 s-1 for lactose (pH 4.5, 23°C, mutant enzyme N732H) [Rotsaert 2003a]; 2.7 s-1 for cellobiose (pH 4.5, 23°C, mutant enzyme N732H) [Rotsaert 2003a]; 14.3 s-1 for lactose (pH 4.5, 23°C, recombinant wild-type enzyme) [Rotsaert 2003a]; 15.5 s-1 for cellobiose (pH 4.5, 23°C, recombinant wild-type enzyme) [Rotsaert 2003a]; 35.4 s-1 for cytochrome c (pH 4.0, 30°C, wild-type enzyme) [Yoshida 2001]; 37.3 s-1 for cytochrome c (pH 4.0, 30°C, recombinant enzyme) [Yoshida 2001]; 38.6 s-1 for cellobiose (pH 4.0, 30°C, wild-type enzyme) [Yoshida 2001]
kcat in Phanerodontia chrysosporium: 40 s-1 for cellobiose (pH 4.0, 30°C, recombinant enzyme) [Yoshida 2001]; 43.5 s-1 for ubiquinone (pH 4.0, 30°C, wild-type enzyme) [Yoshida 2001]; 44.2 s-1 for ubiquinone (pH 4.0, 30°C, recombinant enzyme) [Yoshida 2001]; 0.1 s-1 for cellobiose (pH 4.5, electron acceptor: cytochrome c, mutant enzyme M65H) [Rotsaert 2003b]; 0.1 s-1 for cytochrome c (pH 4.5, reaction with cellobiose, mutant enzyme M65H) [Rotsaert 2003b]; 10.5 s-1 for cellobiose (pH 4.5, electron acceptor: cytochrome c, wild-type enzyme) [Rotsaert 2003b]; 10.8 s-1 for cytochrome c (pH 4.5, reaction with cellobiose, wild-type enzyme) [Rotsaert 2003b]; 25 s-1 for 2,6-dichlorophenol indophenol (pH 4.5, reaction with cellobiose, mutant enzyme M65H) [Rotsaert 2003b]; 25.7 s-1 for cellobiose (pH 4.5, electron acceptor: 2,6-dichlorophenol indophenol, wild-type enzyme) [Rotsaert 2003b]; 26 s-1 for cellobiose (pH 4.5, electron acceptor: 2,6-dichlorophenol indophenol, mutant enzyme M65H) [Rotsaert 2003b]; 27 s-1 for 2,6-dichlorophenol indophenol (pH 4.5, reaction with cellobiose, wild-type enzyme) [Rotsaert 2003b]; 13.4 s-1 for lactose [Tasca 2008b]; 14.92 s-1 for cellobiose (at pH 4.5 and 25°C) [Wang 2016]; 1.22 s-1 for D-glucose (at pH 4.5 and 30°C) [Choi 2016]; 6.27 s-1 for cellobiose (at pH 4.5 and 30°C) [Choi 2016]; 8.2 s-1 for lactose (at pH 4.5 and 30°C) [Choi 2016]; 20.5 s-1 for ferricytochrome c (pH 4.5, 22°C) [Bao 1993b]; 20.7 s-1 for cellotetraose (pH 4.5, 22°C) [Bao 1993b]; 21.5 s-1 for cellopentaose (pH 4.5, 22°C) [Bao 1993b]; 24 s-1 for cellobiose (pH 4.5, 22°C) [Bao 1993b]; 24 s-1 for cellotriose (pH 4.5, 22°C) [Bao 1993b]; 28.8 s-1 for lactose (pH 4.5, 22°C) [Bao 1993b]; 7.8 s-1 for D-glucose (pH 4.5, 30°C, acceptor: 2,6-dichlorophenolindophenol) [Wohlschlager 2021]; 13 s-1 for cytochrome c (pH 4.0, 30°C) [Wohlschlager 2021]; 24.4 s-1 for 2,6-dichloroindophenol (pH 4.5, 30°C) [Wohlschlager 2021]; 27.8 s-1 for cellobiose (pH 4.5, 30°C, acceptor: 2,6-dichlorophenolindophenol) [Wohlschlager 2021]; 32.3 s-1 for lactose (pH 4.5, 30°C, acceptor: 2,6-dichlorophenolindophenol) [Wohlschlager 2021]; 0.81 s-1 for cellobiose (25°C, pH 4.5, wild-type enzyme) [Balaz 2020]; 0.97 s-1 for lactose (25°C, pH 4.5, mutant enzyme M738S) [Balaz 2020]; 1.55 s-1 for lactose (25°C, pH 4.5, wild-type enzyme) [Balaz 2020]; 1.58 s-1 for cellobiose (25°C, pH 4.5, mutant enzyme M738S) [Balaz 2020]; 2.62 s-1 for cellobiose (25°C, pH 4.5, mutant enzyme M685Y) [Balaz 2020]; 3.27 s-1 for cellobiose (25°C, pH 4.5, mutant enzyme M65F) [Balaz 2020]
kcat in Phanerodontia chrysosporium: 3.95 s-1 for lactose (25°C, pH 4.5, mutant enzyme M685Y) [Balaz 2020]; 4.64 s-1 for lactose (25°C, pH 4.5, mutant enzyme M65F) [Balaz 2020]
kcat/KM in Phanerodontia chrysosporium: 46 mM-1 s-1 for lactose (pH 4.5, 22°C) [Bao 1993b]; 339 mM-1 s-1 for cellotetraose (pH 4.5, 22°C) [Bao 1993b]; 387 mM-1 s-1 for cellotriose (pH 4.5, 22°C) [Bao 1993b]; 391 mM-1 s-1 for cellopentaose (pH 4.5, 22°C) [Bao 1993b]; 960 mM-1 s-1 for cellobiose (pH 4.5, 22°C) [Bao 1993b]; 17083 mM-1 s-1 for ferricytochrome c (pH 4.5, 22°C) [Bao 1993b]; 0.004 mM-1 s-1 for D-glucose (pH 4.5, 30°C, acceptor: 2,6-dichlorophenolindophenol) [Wohlschlager 2021]; 22.7 mM-1 s-1 for lactose (pH 4.5, 30°C, acceptor: 2,6-dichlorophenolindophenol) [Wohlschlager 2021]; 340 mM-1 s-1 for cellobiose (pH 4.5, 30°C, acceptor: 2,6-dichlorophenolindophenol) [Wohlschlager 2021]; 5655 mM-1 s-1 for 2,6-dichlorophenolindophenol (pH 4.5, 30°C) [Wohlschlager 2021]; 36143 mM-1 s-1 for cytochrome c (pH 4.0, 30°C) [Wohlschlager 2021]; 0.64 mM-1 s-1 for lactose (25°C, pH 4.5, mutant enzyme M738S) [Balaz 2020]; 2 mM-1 s-1 for lactose (25°C, pH 4.5, wild-type enzyme) [Balaz 2020]; 2.73 mM-1 s-1 for lactose (25°C, pH 4.5, mutant enzyme M685Y) [Balaz 2020]; 3.24 mM-1 s-1 for lactose (25°C, pH 4.5, mutant enzyme M65F) [Balaz 2020]; 9.76 mM-1 s-1 for cellobiose (25°C, pH 4.5, mutant enzyme M738S) [Balaz 2020]; 21.5 mM-1 s-1 for cellobiose (25°C, pH 4.5, wild-type enzyme) [Balaz 2020]; 31.8 mM-1 s-1 for cellobiose (25°C, pH 4.5, mutant enzyme M65F) [Balaz 2020]; 209 mM-1 s-1 for cellobiose (25°C, pH 4.5, mutant enzyme M685Y) [Balaz 2020]
Specific activity in Phanerodontia chrysosporium: 10.3 µmol/min/mg [Bao 1993a]; 6.8 micromol/min*l, enzyme activity in extracelluar solution after growth for 4 d [Costa-Ferreira 1994]; 1.7 micromol/min*l, cellulose bound enzyme after growth for 4 d [Costa-Ferreira 1994]; 11.5 µmol/min/mg (at 40°C) [Subramaniam 1999]; 0.417 µmol/min/mg [Ayers 1982]; 39 µmol/min/mg [Tasca 2008b]; 1.3 µmol/min/mg (purified mutant enzyme E279N, pH and temperature not specified in the publication) [Desriani 2010a]; 1.9 µmol/min/mg (purified wild type enzyme, pH and temperature not specified in the publication) [Desriani 2010a]; 10.3 µmol/min/mg (pH 4.5, 22°C) [Bao 1993b]; 12.7 µmol/min/mg (30°C, pH 4.5, substrates: lactose + cytochrome c) [Wohlschlager 2021]
Function in Phanerodontia chrysosporium: physiological function (comparison of the binding isotherm to cellulose of cellobiose dehydrogenase (CDH) from Phanerochaete chrysosporium with that of cellobiohydrolase 1 (CBH 1) from Trichoderma reesei. The binding of both enzymes decreases in the presence of ethylene glycol, increases in the presence of ammonium sulfate and is unaffected by sodium chloride) [Henriksson 1997]
Localisation in Phanerodontia chrysosporium: extracellular [Bao 1993a, Costa-Ferreira 1994, Subramaniam 1999, Cameron 2000a, Henriksson 2000, Morpeth 1985, Ayers 1978, Eriksson 1993, Igarashi 2002, Rotsaert 2003a, Mason 2003, Rotsaert 2003b, Igarashi 2005, Krusa 2005, Stoica 2006, Desriani 2010b, Schulz 2012]
Source tissue in Phanerodontia chrysosporium: culture medium [Bao 1993a, Costa-Ferreira 1994, Subramaniam 1999, Cameron 2000a, Henriksson 2000, Mason 2003]; culture filtrate [Ayers 1982]
Post-translational modification in Phanerodontia chrysosporium: glycoprotein (9.4% carbohydrate content) [Bao 1993a]; glycoprotein [Subramaniam 1999, Zamocky 2006, Tasca 2008b, Desriani 2010b]; glycoprotein (binds to immobilized concanavalin A) [Ayers 1982, Ayers 1978]; glycoprotein (carbohydrate content: 11.9%) [Morpeth 1985, Eriksson 1993]; glycoprotein (mannose is the predominant sugar) [Eriksson 1993]; glycoprotein (MW after deglycosylation is 92000 for the recombinant enzyme and 90000 for wild-type enzyme) [Yoshida 2001]; glycoprotein (carbohydrate content 9.4%) [Bao 1993b]; glycoprotein (high mannose-type N-glycans in the enzyme from Phanerochaete chrysosporium. Only single N-acetyl-D-glucosamine additions at the six potential N-glycosylation sites in the enzyme recombinantly expressed in Trichoderma reesei) [Wohlschlager 2021]
Variants in Phanerodontia chrysosporium: H689A (more than 1000fold lower turnover value, Km-value for cellobiose and lactose is similar to that of the wild-type enzyme) [Rotsaert 2003a]; H689E (more than 1000fold lower turnover value, Km-value for cellobiose and lactose is similar to that of the wild-type enzyme) [Rotsaert 2003a]; H689N (more than 1000fold lower turnover value, Km-value for cellobiose and lactose is similar to that of the wild-type enzyme) [Rotsaert 2003a]; H689Q (more than 1000fold lower turnover value, Km-value for cellobiose and lactose is similar to that of the wild-type enzyme) [Rotsaert 2003a]; H689V (more than 1000fold lower turnover value, Km-value for cellobiose and lactose is similar to that of the wild-type enzyme) [Rotsaert 2003a]; N732A (the turnover-number for cellobiose is 38.8fold lower than the turnover-number of the wild-type enzyme, the Km-value for cellobiose is 1.1fold higher than the KM-value of the wild-type enzyme, the turnover-number for lactose is 20.4fold lower than the turnover-number of the wild-type enzyme, the Km-value for lactose is 4.4fold higher than the KM-value of the wild-type enzyme) [Rotsaert 2003a]; N732D (the turnover-number for cellobiose is 3875fold lower than the turnover-number of the wild-type enzyme, the Km-value for cellobiose is 10.6fold higher than the KM-value of the wild-type enzyme, the turnover-number for lactose is 2860fold lower than the turnover-number of the wild-type enzyme, the Km-value for lactose is 42.2fold higher than the KM-value of the wild-type enzyme. The pH optimum is shifted from pH 3-5 for the wild-type enzyme in the reaction with cellobiose and 2,6-dichlorophenol-indophenol to pH 6.5-7.0. The pH optimum is shifted from pH 3 for the wild-type enzyme in the reaction with cellobiose and cytochrome c to pH 6) [Rotsaert 2003a]; N732E (the turnover-number for cellobiose is 73.8fold lower than the turnover-number of the wild-type enzyme, the Km-value for cellobiose is 14.4fold higher than the KM-value of the wild-type enzyme, the turnover-number for lactose is 47.7fold lower than the turnover-number of the wild-type enzyme, the Km-value for lactose is 61.5fold higher than the KM-value of the wild-type enzyme. The pH optimum is shifted from pH 3-5 for the wild-type enzyme in the reaction with cellobiose and 2,6-dichlorophenol-indophenol to pH 6.5-7.0.The pH optimum is shifted from pH 3 for the wild-type enzyme in the reaction with cellobiose and cytochrome c to pH 5) [Rotsaert 2003a]
Variants in Phanerodontia chrysosporium: N732H (the turnover-number for cellobiose is 5.7fold lower than the turnover-number of the wild-type enzyme, the Km-value for cellobiose is 2.4fold higher than the KM-value of the wild-type enzyme, the turnover-number for lactose is 8.4fold lower than the turnover-number of the wild-type enzyme, the Km-value for lactose is 8.5fold higher than the KM-value of the wild-type enzyme) [Rotsaert 2003a]; N732Q (the turnover-number for cellobiose is 15.5fold lower than the turnover-number of the wild-type enzyme, the Km-value for cellobiose is 2.6fold higher than the KM-value of the wild-type enzyme, the turnover-number for lactose is 11.9fold lower than the turnover-number of the wild-type enzyme, the Km-value for lactose is 14.8fold higher than the KM-value of the wild-type enzyme) [Rotsaert 2003a]; M65H (the variant retains the flavin catalytic reactivity, the ability of the mutant to reduce external one-electron acceptors such as cytochrome c is impaired, decrease in the redox midpoint potential of the heme by 210 mV. IN contrast to the wild-type enzyme, the ferric state of the protoheme displays a mixed low spin/high spin state at room temperature and low spion character at 90 K) [Rotsaert 2003b]; F166Y (the redox potential of heme in the mutant is lower than that of the wild type enzyme) [Igarashi 2005]; E279A (the mutation has no effect on the expression of the protein in Pichia pastoris but completely abolishes its enzymatic activity) [Desriani 2010a]; E279D (the mutation has no effect on the expression of the protein in Pichia pastoris but completely abolishes its enzymatic activity) [Desriani 2010a]; E279N (the mutation has no effect on the expression of the protein in Pichia pastoris but completely abolishes its enzymatic activity. The mutant retains most of its activity with cellobiose but was completely inactive with lactose) [Desriani 2010a]; M65F (mutant with increased activity and stability in the presence of peroxide. 70% of residual activity after 6 h of incubation in 0.3 M hydrogen peroxide, compared to wild-type CDH that retained 40% of original activity) [Balaz 2020]; M685Y (mutant with increased activity and stability in the presence of peroxide. 90% of residual activity after 6 h of incubation in 0.3 M hydrogen peroxide, compared to wild-type CDH that retained 40% of original activity. 2.5 times increased kcat for lactose compared to wild-type enzyme. The mutant enzyme is a good candidate for applications in biofuel cells and biocatalysis for lactobionic acid production) [Balaz 2020]
Variants in Phanerodontia chrysosporium: M738S (mutant with increased activity and stability in the presence of peroxide. 80% of residual activity after 6 h of incubation in 0.3 M hydrogen peroxide, compared to wild-type CDH that retained 40% of original activity) [Balaz 2020]
Subunits in Phanerodontia chrysosporium: monomer (1 * 90000, SDS-PAGE) [Bao 1993a, Ander 1994, Bao 1993b]; monomer (1 * 102000, SDS-PAGE) [Ayers 1982]; monomer [Morpeth 1985, Eriksson 1993, Zamocky 2006, Stoica 2006]; x * 97000, wild-type enzyme, SDS-PAGE [Yoshida 2001]; x * 98000, recombinant enzyme, SDS-PAGE [Yoshida 2001]; x * 110000, SDS-PAGE [Wang 2016]; x * 100000, SDS-PAGE [Choi 2016]
Molecular weight in Phanerodontia chrysosporium: 90000 Da (gel filtration) [Bao 1993a, Bao 1993b]; 93000 Da (sedimentation equilibrium centrifugation) [Ayers 1982, Ayers 1978]; 102000 Da (1 * 102000, SDS-PAGE) [Ayers 1982]; 74400 Da (sedimentation equilibrium centrifugation) [Morpeth 1985]; 89170 Da (laser-induced desorption mass spectrometry) [Eriksson 1993, Ander 1994]; 93000 Da [Eriksson 1993]; 90000 Da (1 * 90000, SDS-PAGE) [Ander 1994]; 97000 Da (x * 97000, wild-type enzyme, SDS-PAGE) [Yoshida 2001]; 98000 Da (x * 98000, recombinant enzyme, SDS-PAGE) [Yoshida 2001]; 89000 Da [Zamocky 2006]; 90000 Da (10% glycosylation) [Tasca 2008b]; 100000 Da (approximately 100000 Da, SDS-PAGE) [Desriani 2010a]; 110000 Da (x * 110000, SDS-PAGE) [Wang 2016]; 100000 Da (x * 100000, SDS-PAGE) [Choi 2016]
pH optimum in Phanerodontia chrysosporium: 5 [Ayers 1982, Ayers 1978]; 3 (cellobiose + cytochrome c, highest activity at pH 3, decreasing as the pH increases, recombinant wild-type enzyme, mutant enzymes N732H, N732Q and N732A) [Rotsaert 2003a]; 3-5 (cellobiose + 2,6-dichlorophenol-indophenol, wild-type enzyme) [Rotsaert 2003a]; 5 (cellobiose + cytochrome c, mutant enzyme N732E) [Rotsaert 2003a]; 6 (cellobiose + cytochrome c, mutant enzyme N732D) [Rotsaert 2003a]; 6.5-7 (cellobiose + 2,6-dichlorophenol-indophenol, mutant enzyme N732E and N732D) [Rotsaert 2003a]; 6.5 (cyclic voltametry) [Feng 2005]; 4.5 (review, different references) [Zamocky 2006]; 5 (review, different references) [Zamocky 2006]; 6 (review, different references) [Zamocky 2006]; 4 (activity assay) [Igarashi 2005]; 4 (enzyme treatment of methyl beta-D-glucopyranoside, monosaccharides and cellulose) [Krusa 2005]; 5 (electron acceptor: 2,6-dichloroindophenol) [Tasca 2008b]; 4.5 [Choi 2016]; 4 (activity with cytochrome c or 1,4-benzoquinone as acceptor) [Wohlschlager 2021]; 4.5 (activity with 2,6-dichlorophenolindophenol as acceptor) [Wohlschlager 2021]
pH range in Phanerodontia chrysosporium: 4.1-5.7 (pH 4.1: less than 50% of maximum activity, pH 5.7: less than 50% of maximum activity) [Ayers 1978]; 3-7 (highest activity at pH 3, decreases when the pH increases to pH 7.0, cellobiose + 2,6-dichlorophenol-indophenol, to about 10% with recombinant wild-type enzyme, to about 25% with mutant enzymes N732Q, to about 40% with mutant enzyme N732A and to about 50% with mutant enzyme N732H) [Rotsaert 2003a]; 3-5.5 (highest activity at pH 3, decreases to 10-20% of the activity when the pH increases to pH 5.5, cellobiose + cytochrome c recombinant wild-type enzyme, mutant enzymes N732H, N732Q and N732A) [Rotsaert 2003a]; 4-6 (pH 5.0: about 35% of maximal activity, pH 7.0: about 20% of maximal activity, cellobiose + cytochrome c, mutant enzyme N732E) [Rotsaert 2003a]; 5-7 (pH 5.0: about 40% of maximal activity, pH 7.0: about 20% of maximal activity, cellobiose + cytochrome c, mutant enzyme N732D) [Rotsaert 2003a]; 5.5-7.5 (pH 5.0: about 45% of maximal activity, pH 7.0: about 65% of maximal activity, cellobiose + 2,6-dichlorophenol-indophenol, mutant enzyme N732E) [Rotsaert 2003a]; 5.5-8 (pH 5.5: about 50% of maximal activity, pH 8.0: about 60% of maximal activity, cellobiose + 2,6-dichlorophenol-indophenol, mutant enzyme N732D) [Rotsaert 2003a]; 4-6.5 (the relative activity of purified enzyme is decreased when pH is over 4.5 and it is below 80% at 6.5) [Choi 2016]; 2.5-5 (pH 2.5: about 15% of maximal activity, pH 5.0: about 40% of maximal activity, activity with cytochrome c as acceptor, Phanerochaete chrysosporium enzyme recombinantly expressed in Trichoderma reesei) [Wohlschlager 2021]; 2.5-5 (pH 2.5: about 45% of maximal activity, pH 5.0: about 55% of maximal activity, activity with cytochrome c as acceptor, enzyme from Phanerochaete chrysosporium) [Wohlschlager 2021]; 3-6 (more than 50% activity in the pH range between pH 3.0-6.0, acceptor: 1,4-benzoquinone) [Wohlschlager 2021]; 3.2-6.2 (pH 3.2: about 30% of maximal activity, pH 6.2: about 45% of maximal activity, activity with 2,6-dichlorophenolindophenol as acceptor, Phanerochaete chrysosporium enzyme recombinantly expressed in Trichoderma reesei) [Wohlschlager 2021]; 3.5-6 (pH 3.5: about 35% of maximal activity, pH 6.0: about 40% of maximal activity, activity with 2,6-dichlorophenolindophenol as acceptor, enzyme from Phanerochaete chrysosporium) [Wohlschlager 2021]
Temperature optimum in Phanerodontia chrysosporium: 40 °C [Subramaniam 1999]; 30 °C (assay at) [Ayers 1982, Ayers 1978]; 25 °C (review, different references) [Zamocky 2006]; 35 °C (review, different references) [Zamocky 2006]; 30 °C (activity assay) [Igarashi 2005]; 30 °C (enzyme treatment of methyl beta-D-glucopyranoside, monosaccharides and cellulose) [Krusa 2005]; 30 °C [Choi 2016]
pI in Phanerodontia chrysosporium: 4.2 [Zamocky 2006]; 3.42 (heme domain) [Stoica 2006]; 5.45 (FAD domain) [Stoica 2006]
pH stability in Phanerodontia chrysosporium: 3-10.5 (complete inactivation at pH 2 within 2 h) [Bao 1993a]; 2-11 (pH 2: below large loss of activity, pH 11: above large loss of activity) [Morpeth 1985]; 3-10 [Bao 1993b]
Thermal stability in Phanerodontia chrysosporium: 40-60 °C (20% activity lost after 12 h at 50°C and pH 6.1, 80% activity lost after 1 h at 60°C and pH 6.1, all activity lost after 10 min at 70°C and pH 6.1) [Bao 1993a]; 60 °C (25 min half-life at 60°C, instantaneousley inactivated at 70°C) [Subramaniam 1999]; 30-60 °C (the enzyme is highly stable at 30-60°C, with maximum activity at 30°C when incubated for 5 min. Below 30°C and above 60°C, the enzyme activity decreases, respectively) [Choi 2016]; 50 °C (stable up to) [Bao 1993b]
Storage in Phanerodontia chrysosporium: -20°C, 50 mM sodium acetate buffer, pH 5, 1 week, less than 10% loss of activity [Ayers 1982]; 0°C, 50 mM sodium acetate buffer, pH 5, 1 week, less than 10% loss of activity [Ayers 1982]; 4°C, 50 mM potassium phosphate buffer, pH 6, several months, stable, slowly loss of activity [Morpeth 1985]
Crystal structure in Phanerodontia chrysosporium: hanging-drop vapour diffusion method, crystal structure of M65H cytochrome domain determined at 1.9 A resolution [Rotsaert 2003b]; crystal structure with a bound inhibitor,cellobiono-1,5-lactone, at 1.8 A resolution [Hallberg 2003]; hanging-drop vapour diffusion method, crystal structure determined at 1.5 A resolution [Hallberg 2002]
Cloning in Phanerodontia chrysosporium: expression in Pichia pastoris, enzyme retains catalytic and cellulose-binding properties of the wild-type enzyme [Yoshida 2001]; transformation of Ura- strain Ura11 with linearized pM65H [Rotsaert 2003b]; wild type and mutant cellobiose dehydrogenase genes are cloned for heterologously expression in yeast Pichia pastoris [Igarashi 2005]; expressed in Pichia pastoris strain KM71 [Desriani 2010a]; expressed in Escherichia coli [Desriani 2010b]; expressed in Pichia pastoris strain GS115 and Trichoderma reesei strain QM9414 [Wang 2016]; expressed in Pichia pastoris X-33 [Choi 2016]; expression in Trichoderma reesei. Heterologous production of the enzyme (PcCDH) is faster and the yield higher than secretion by Phanerochaete chrysosporium. It does not need a cellulose-based medium that impedes efficient production and purification of the enzyme (PcCDH) by binding to the polysaccharide. The obtained high uniformity of Phanerochaete chrysosporium CDHTr glycoforms is very useful to investigate electron transfer characteristics in biosensors and biofuel cells, which are depending on the spatial restrictions inflicted by high-mannose N-glycan trees. The determined catalytic and electrochemical properties of PcCDHTr are very similar to those of PcCDH and the FAD cofactor occupancy is good, which advocates Trichoderma reesei as expression host for engineered PcCDH for biosensors and biofuel cells [Wohlschlager 2021]
Purification in Phanerodontia chrysosporium: ammonium sulfate, DEAE-Sephadex, Phenyl-Sepharose, Sephacryl S-200, Mono Q [Bao 1993a]; 70fold purification [Morpeth 1985]; 3-4fold purification [Jones 1988]; 138fold purification [Ayers 1978]; purification of CBO and FAD fragment of CBO [Henriksson 1993]; using a Q-Sepharose anion exchange column, a Phenyl Sepharose hydrophobic interaction column, and gel filtration [Feng 2005]; ammonium sulfate precipitation and Resource Q column chromatography [Desriani 2010a]; His-Bind resin Ni-charged column chromatography [Wang 2016]; ProBond resin (Ni2+) column chromatography [Choi 2016]; enzyme from Phanerochaete chrysosporium and enzyme recombinantly expressed in Trichoderma reesei [Wohlschlager 2021]
Application in Phanerodontia chrysosporium: analysis (enzyme is used in highly selective amperometric biosensors) [Henriksson 2000]; biotechnology (the Pichia expression system is well suited for high-level production of recombinant enzyme) [Yoshida 2001]; analysis (cellobiose dehydrogense - electrode system for electrochemical applications) [Feng 2005]; analysis (development of biosensors, electrochemistry) [Stoica 2006]; biofuel production (key enzyme in biofuel cells) [Wohlschlager 2021]; diagnostics (key enzyme in biosensors) [Wohlschlager 2021]; biofuel production (the enzyme can be used for constructing biofuel cells) [Balaz 2020]; diagnostics (the enzyme can be used for constructing biosensors) [Balaz 2020]; industry (the enzyme can be used for bleaching cotton in textile industry) [Balaz 2020]; medicine (application in biomedicine as an antimicrobial and antibiofilm agent) [Balaz 2020]
Names used in Phanerodontia chrysosporium: Cdh [Rotsaert 2003a, Hallberg 2003, Feng 2005, Zamocky 2006, Igarashi 2005, Krusa 2005, Stoica 2006, Desriani 2010a, Desriani 2010b, Schulz 2012, Wang 2016, Choi 2016, Bao 1993b, Scheiblbrandner 2020, Wohlschlager 2021, Balaz 2020]; cellobiose dehydrogenase [Rotsaert 2003a, Hallberg 2003, Feng 2005, Zamocky 2006, Igarashi 2005, Krusa 2005, Stoica 2006, Stoica 2009a, Tasca 2008b, Desriani 2010a, Desriani 2010b]; CBOR [Mason 2003, Mason 2002]; cellobiose oxidoreductase [Mason 2003, Mason 2002]; cellobiose oxidase [Zamocky 2006]; cellobiose:(acceptor) 1-oxidoreductase [Zamocky 2006]; cellobiose:quinone oxidoreductase [Zamocky 2006]; cdh-1 [Henriksson 1997]

References:
[Bao 1993a] Bao, W.; Usha, S.N.; Renganathan, V. Purification and characterization of cellobiose dehydrogenase, a novel extracellular hemoflavoenzyme from the white-rot fungus Phanerochoaete chrysosporium (1993), Arch. Biochem. Biophys., 300, 705-713.
[Costa-Ferreira 1994] Costa-Ferreira, M.; Ander, P.; Duarte, J. On the relationship between cellobiose dehydrogenase and cellobiose:quinone oxidoreductase under conditions where [14C]DHP is mineralized by whole cultures of Phanerochoaete chrysosporium (1994), Enzyme Microb. Technol., 16, 771-776.
[Subramaniam 1999] Subramaniam, S.S.; Nagalla, S.R.; Renganathan, V. Cloning and characterization of a thermostable cellobiose dehydrogenase from Sporotrichum thermophile (1999), Arch. Biochem. Biophys., 365, 223-230.
[Cameron 2000a] Cameron, M.D.; Aust, S.D. Kinetics and reactivity of the flavin and heme cofactors of cellobiose dehydrogenase from Phanerochaete chrysosporium (2000), Biochemistry, 39, 13595-13601.
[Henriksson 2000] Henriksson, G.; Johansson, G.; Pettersson, G. A critical review of cellobiose dehydrogenase (2000), J. Biotechnol., 10, 93-113.
[Ayers 1982] Ayers, A.R.; Eriksson, K.E. Cellobiose oxidase from Sporotrichum pulverulentum (1982), Methods Enzymol., 89, 129-135.
[Morpeth 1985] Morpeth, F.F. Some properties of cellobiose oxidase from the white-rot fungus Sporotrichum pulverulentum (1985), Biochem. J., 228, 557-564.
[Jones 1988] Jones, G.D.; Wilson, M.T. Rapid kinetic studies of the reduction of cellobiose oxidase from the white-rot fungus Sporotrichum pulverulentum by cellobiose (1988), Biochem. J., 256, 713-718.
[Ayers 1978] Ayers, A.R.; Ayers, S.B.; Eriksson, K.E. Cellobiose oxidase, purification and partial characterization of a hemoprotein from Sporotrichum pulverulentum (1978), Eur. J. Biochem., 90, 171-181.
[Henriksson 1993] Henriksson, G.; Johansson, G.; Pettersson, G. Is cellobiose oxidase from Phanerochaete chrysosporium a one-electron reductase? (1993), Biochim. Biophys. Acta, 1144, 184-190.
[Eriksson 1993] Eriksson, K.E.; Habu, N.; Samejima, M. Recent advances in fungal cellobiose oxidoreductases (1993), Enzyme Microb. Technol., 15, 1002-1008.
[Ander 1994] Ander, P. The cellobiose-oxidizing enzymes CBQ and CbO as related to lignin and cellulose degradation, a review (1994), FEMS Microbiol. Rev., 13, 297-312.
[Igarashi 2002] Igarashi, K.; Momohara, I.; Nishino, T.; Samejima, M. Kinetics of interdomain electron transfer in flavocytochrome cellobiose dehydrogenase from white-rot fungus Phanerochaete chrysosporium (2002), Biochem. J., 265, 521-526.
[Rotsaert 2003a] Rotsaert, F.A.J.; Renganathan, V.; Gold, M.H. Role of the flavin domain residues, His689 and Asn732, in the catalytic mechanism of cellobiose dehydrogenase from Phanerochaete chrysosporium (2003), Biochemistry, 42, 4049-4056.
[Mason 2003] Mason, M.G.; Nicholls, P.; Divne, C.; Hallberg, B.M.; Henriksson, G.; Wilson, M.T. The heme domain of cellobiose oxidoreductase: a one-electron reducing system (2003), Biochim. Biophys. Acta, 1604, 47-54.
[Yoshida 2001] Yoshida, M.; Ohira, T.; Igarashi, K.; Nagasawa, H.; Aida, K.; Hallberg, B.M.; Divne, C.; Nishino, T.; samejima, M. Production and characterization of recombinant Phanerochaete chrysosporium cellobiose dehydrogenase in the methylotrophic yeast Pichia pastoris (2001), Biosci. Biotechnol. Biochem., 65, 2050-2057.
[Mason 2002] Mason, M.G.; Wilson, M.T.; Ball, A.; Nicholls, P. Oxygen reduction by cellobiose oxidoreductase: the role of the heme group (2002), FEBS Lett., 518, 29-32.
[Rotsaert 2003b] Rotsaert, F.A.J.; Hallberg, B.M.; de Vrise, S.; Moenne-Loccoz, P.; Divne, C.; Renganathan, V.; Gold, M.H. Biophysical and structural analysis of a novel heme b iron ligation in the flavocytochrome cellobiose dehydrogenase (2003), J. Biol. Chem., 278, 33224-33231.
[Hallberg 2003] Hallberg, B.M.; Henriksson, G.; Pettersson, G.; Vasella, A.; Divne, C. Mechanism of the reductive half-reaction in cellobiose dehydrogenase (2003), J. Biol. Chem., 278, 7160-7166.
[Hallberg 2002] Hallberg, M.B.; Henriksson, G.; Pettersson, G.; Divne, C. Crystal structure of the flavoprotein domain of the extracellular flavocytochrome cellobiose dehydrogenase (2002), J. Mol. Biol., 315, 421-434.
[Feng 2005] Feng, J.; Himmel, M.E.; Decker, S.R. Electrochemical oxidation of water by a cellobiose dehydrogenase from Phanerochaete chrysosporium (2005), Biotechnol. Lett., 27, 555-560.
[Zamocky 2006] Zamocky, M.; Ludwig, R.; Peterbauer, C.; Hallberg, B.M.; Divne, C.; Nicholls, P.; Haltrich, D. Cellobiose dehydrogenase--a flavocytochrome from wood-degrading, phytopathogenic and saprotropic fungi (2006), Curr. Protein Pept. Sci., 7, 255-280.
[Igarashi 2005] Igarashi, K.; Yoshida, M.; Matsumura, H.; Nakamura, N.; Ohno, H.; Samejima, M.; Nishino, T. Electron transfer chain reaction of the extracellular flavocytochrome cellobiose dehydrogenase from the basidiomycete Phanerochaete chrysosporium (2005), FEBS J., 272, 2869-2877.
[Krusa 2005] Krusa, M.; Henriksson, G.; Johansson, G.; Reitberger, T.; Lennholm, H. Oxidative cellulose degradation by cellobiose dehydrogenase from Phanerochaete chrysosporium: A model compound study (2005), Holzforschung, 59, 263-268.
[Stoica 2006] Stoica, L.; Ruzgas, T.; Ludwig, R.; Haltrich, D.; Gorton, L. Direct electron transfer--a favorite electron route for cellobiose dehydrogenase (CDH) from Trametes villosa. Comparison with CDH from Phanerochaete chrysosporium (2006), Langmuir, 22, 10801-10806.
[Stoica 2009a] Stoica, L.; Ruzgas, T.; Gorton, L. Electrochemical evidence of self-substrate inhibition as functions regulation for cellobiose dehydrogenase from Phanerochaete chrysosporium (2009), Bioelectrochemistry, 76, 42-52.
[Tasca 2008b] Tasca, F.; Gorton, L.; Harreither, W.; Haltrich, D.; Ludwig, R.; Nöll, G. Direct electron transfer at cellobiose dehydrogenase modified anodes for biofuel cells (2008), J. Phys. Chem. C Nanomater. Interfaces, 112, 9956-9961.
[Desriani 2010a] Desriani, S.; Ferri, S.; Sode, K. Amino acid substitution at the substrate-binding subsite alters the specificity of the Phanerochaete chrysosporium cellobiose dehydrogenase (2010), Biochem. Biophys. Res. Commun., 391, 1246-1250.
[Desriani 2010b] Desriani, ; Ferri, S.; Sode, K. Functional expression of Phanerochaete chrysosporium cellobiose dehydrogenase flavin domain in Escherichia coli (2010), Biotechnol. Lett., 32, 855-859.
[Schulz 2012] Schulz, C.; Ludwig, R.; Micheelsen, P.; Silow, M.; Toscano, M.; Gorton, L. Enhancement of enzymatic activity and catalytic current of cellobiose dehydrogenase by calcium ions (2012), Electrochem. Commun., 17, 71-74.
[Wang 2016] Wang, M.; Lu, X. Exploring the synergy between cellobiose dehydrogenase from Phanerochaete chrysosporium and cellulase from Trichoderma reesei (2016), Front. Microbiol., 7, 620.
[Choi 2016] Choi, H.; Kim, D.; Thapa, L.; Lee, S.; Kim, S.; Cho, J.; Park, C.; Kim, S. Production and characterization of cellobiose dehydrogenase from Phanerochaete chrysosporium KCCM 60256 and its application for an enzymatic fuel cell (2016), Korean J. Chem. Engin., 33, 3434-3441.
[Bao 1993b] Bao, W.; Usha, S.N.; Renganathan, V. Purification and characterization of cellobiose dehydrogenase, a novel extracellular hemoflavoenzyme from the white-rot fungus Phanerochaete chrysosporium (1993), Arch. Biochem. Biophys., 300, 705-713 .
[Henriksson 1997] Henriksson, G.; Salumets, A.; Divne, C.; Petersson, G. Studies of cellulose binding by cellobiose dehydrogenase and a comparison with cellobiohydrolase 1 (1997), Biochem. J., 324, 833-838 .
[Scheiblbrandner 2020] Scheiblbrandner, S.; Ludwig, R. Cellobiose dehydrogenase Bioelectrochemical insights and applications (2020), Bioelectrochemistry, 131, 107345 .
[Wohlschlager 2021] Wohlschlager, L.; Csarman, F.; Chang, H.; Fitz, E.; Seiboth, B.; Ludwig, R. Heterologous expression of Phanerochaete chrysosporium cellobiose dehydrogenase in Trichoderma reesei (2021), Microb. Cell Fact., 20, 2 .
[Balaz 2020] Balaz, A.M.; Stevanovic, J.; Ostafe, R.; Blazic, M.; Ilic Durdic, K.; Fischer, R.; Prodanovic, R. Semi-rational design of cellobiose dehydrogenase for increased stability in the presence of peroxide (2020), Mol. Divers., 24, 593-601 .